Gene activity through microRNA-mediated repression of translation accompanied by post-translational regulation of microRNA targets
Regulation of nuclear-cytoplasmic partitioning by the lin-28-lin-46 pathway reinforces microRNA repression of HBL-1 to confer robust cell-fate progression in C. elegans. Orkan Ilbay, et al. Development. 2019 Nov 1;146(21):dev183111. PMC6857590, F4

Regulation of gene activity through microRNA-mediated repression of translation accompanied by post-translational regulation of microRNA targets. (A) The conserved RNA-binding protein LIN-28 indirectly (indicated by the dotted line break) regulates the transcription () and activities () of let-7-family (mir-48, mir-84, mir-241) microRNAs, which inhibit the synthesis of HBL-1. LIN-28 also represses the expression of LIN-46 ( preprint), which controls the nuclear accumulation of HBL-1. Temporal downregulation of LIN-28 at the end of the L2 stage allows LIN-46 to accumulate, which acts together with the let-7 family microRNAs to ensure precise and robust temporal downregulation of HBL-1 activity. (B) Hypothetical activity trajectories of a microRNA and its target(s) against time are plotted. Dashed blue lines represent the trajectory in the absence of the hypothetical post-translational regulator. Black arrows indicate a specific critical time when the target must be downregulated to permit normal development. A post-translational regulator of a microRNA target can increase the precision of temporal downregulation of the target (red arrow, left) or confer robustness against irregularities in microRNA expression (red arrow, right). This second scenario is similar to what is thought to happen in C. elegans larvae developing in the presence of pheromones or other L2d-inducing conditions: let-7-family expression is delayed (; ) and LIN-46 activity becomes more important for downregulating HBL-1 (). Thus, LIN-46 confers robustness against a physiological delay in the expression of let-7 family microRNAs.

Candidate Caenorhabditis elegans genes, from OCR of the figure and alias matching: lin-28, let-7, lin-46, hbl-1
